Candidate Homo sapiens genes, from OCR of the figure and alias matching: PDE7B, PDE4D, PDE6A, PDE2A, SGCB, PDE10A, PDE11A, PDE1A, PDE4C, PDE6C, NOS3, NOS1, PDE3A, PDE3B, NOS2, NT5C2, PDE4B, PDE8B, PDE7A, PDE1B, PDE9A, PDE4A, PDE6B, PDE8A, PDE1C

Caption: The NO-cGMP pathway. HU acts as a NO donor in vivo and/or directly activates intracellular sGC. NO stimulates intracellular sGC to produce cGMP from guanosine-5′-triphosphate. Stimulation of cGMP-dependent protein kinase (PKG) by cGMP in erythroid lineage cells elevates HBG and fetal hemoglobin production and decreases leukocyte (WBC) adhesive mechanisms. PDE9 degrades intracellular cGMP to GMP and is highly expressed in hematopoietic cells. BAY73-6691 is a selective inhibitor of PDE9, and therefore elevates intracellular cGMP in cells that express the enzyme. PTIO is a radical scavenger for nitric oxide. L-NAME is an arginine analog that inhibits nitric oxide synthase activity. ODQ (1H-[1,2,4]oxadiazolo-[4,3-a]quinoxalin-1-one) is a selective inhibitor of sGC, whereas KT5823 selectively inhibits PKG.
Paper: Hydroxyurea and a cGMP-amplifying agent have immediate benefits on acute vaso-occlusive events in sickle cell disease mice. Camila Bononi Almeida, et al. Blood. 2012 Oct 4;120(14):2879-2888. PMC3466969, F1
Pathway figure: NO-cGMP pathway
